# Cephalosporin skeleton group
KEGG drug group DG01714

[Class]
* Antibacterial
* DG01710  beta-Lactam antibiotic

[Members]
* Cephem
* DG00548  Cephalexin
* D00263  Cefalexin (JP18)  <JP>
* D00906  Cephalexin (USP)  <US>
* D03438  Cephalexin hydrochloride (USP)
* D01075  Cephaloridine (USAN); Cefaloridine (JAN/INN)
* DG00549  Cefalotin
* D07635  Cefalotin (BAN)
* D00907  Cephalothin sodium (USP); Cefalotin sodium (JP18)  <JP>
* DG00550  Cefazolin
* D02299  Cefazolin (USP)
* D00905  Cefazolin sodium (JP18/USP)  <JP/US>
* D02226  Cefazolin sodium hydrate (JP18)  <JP>
* DG00551  Cefadroxil
* D00257  Cefadroxil (JP18)
* D02353  Cefadroxil (USP)  <US>
* D07237  Cefazedone (INN)
* DG00552  Cefatrizine
* D02406  Cefatrizine (USAN)
* D02711  Propylene glycolate cefatrizine (JP18)
* DG00553  cephapirin
* D07636  Cefapirin (BAN)
* D00908  Cephapirin sodium (USP); Cefapirin sodium (JAN)
* D07637  Cephapirin benzathine (USP)
* D00264  Cephradine (USP); Cefradine (JAN/INN)
* DG00554  Cefacetrile
* D07629  Cefacetrile (INN)
* D01262  Cephacetrile sodium (USAN); Cefacetrile sodium (JAN)
* DG00555  Cefroxadine
* D01528  Cefroxadine (USAN)
* D05026  Cefroxadine hydrate (JP18)  <JP>
* DG00556  Ceftezole
* D07656  Ceftezole (INN)
* D01517  Ceftezole sodium (JAN)
* DG00557  Cefoxitin
* D02345  Cefoxitin (USAN/INN)
* D00913  Cefoxitin sodium (JAN/USP)  <US>
* DG00558  Cefuroxime
* D00262  Cefuroxime (USAN/INN)
* D00914  Cefuroxime axetil (JP18/USP/INN)  <JP/US>
* D00915  Cefuroxime sodium (JAN/USP)  <US>
* D03431  Cefuroxime pivoxetil (USAN)
* DG00559  Cefamandole
* D02344  Cefamandole (USAN/INN)
* D00909  Cefamandole nafate (USP)
* D02191  Cefamandole sodium (JAN)
* DG00560  Cefaclor
* D00256  Cefaclor (JP18)  <JP>
* D02352  Cefaclor (USP)  <US>
* DG00561  Cefotetan
* D00260  Cefotetan (JP18/USP/INN)
* D02228  Cefotetan disodium (USP); Cefotetan sodium (JAN)  <US>
* DG00562  Cefonicid
* D07644  Cefonicid (INN)
* D00912  Cefonicid sodium (USP)
* D03426  Cefonicid monosodium (USAN)
* DG00563  Cefotiam
* D07648  Cefotiam (INN)
* D01415  Cefotiam hexetil hydrochloride (JP18)
* D01819  Cefotiam hydrochloride (JP18/USP)  <JP>
* DG00565  Cefmetazole
* D00910  Cefmetazole (USP/INN)
* D00911  Cefmetazole sodium (JP18/USP)  <JP>
* DG00566  Cefprozil
* D07651  Cefprozil (INN)
* D00261  Cefprozil (USP)  <US>
* D00259  Ceforanide (USP/INN)
* DG00567  Cefminox
* D07642  Cefminox (INN)
* D01909  Cefminox sodium hydrate (JP18)  <JP>
* DG00568  Cefbuperazone
* D03423  Cefbuperazone (USAN/INN)
* D01736  Cefbuperazone sodium (JP18)
* DG00570  Cefotaxime
* D07647  Cefotaxime (INN)
* D00919  Cefotaxime sodium (JP18/USP)  <JP/US>
* DG00571  Ceftazidime
* D07654  Ceftazidime (INN)
* D00921  Ceftazidime (USP); Ceftazidime hydrate (JP18)  <JP/US>
* DG00572  Cefsulodin
* D07653  Cefsulodin (INN)
* D02005  Cefsulodin sodium (JP18/USAN)
* DG00573  Ceftriaxone
* D07659  Ceftriaxone (INN)
* D00924  Ceftriaxone sodium (USP); Ceftriaxone sodium hydrate (JP18)  <JP/US>
* DG00574  Cefmenoxime
* D07641  Cefmenoxime (INN)
* D01739  Cefmenoxime hydrochloride (JP18/USP)  <JP>
* DG00576  Ceftizoxime
* D07658  Ceftizoxime (INN)
* D00923  Ceftizoxime sodium (JP18/USP)  <JP>
* D09793  Ceftizoxime alapivoxil hydrochloride (JAN)
* DG00577  Cefixime
* D00258  Cefixime (INN)
* D07640  Cefixime (USP); Cefixime hydrate (JP18)  <JP/US>
* DG00578  Cefodizime
* D07643  Cefodizime (INN)
* D01863  Cefodizime sodium (JP18)
* DG00579  Cefetamet
* D03424  Cefetamet (USAN/INN)
* D01629  Cefetamet pivoxil hydrochloride (JAN)
* DG00580  Cefpiramide
* D03428  Cefpiramide (USP/INN)
* D01904  Cefpiramide sodium (JP18/USAN)
* DG00581  Cefoperazone
* D07645  Cefoperazone (INN)
* D00918  Cefoperazone sodium (JP18/USP)
* DG00582  Cefpodoxime
* D07650  Cefpodoxime (INN)
* D00920  Cefpodoxime proxetil (JP18/USP)  <JP/US>
* DG00583  Ceftibuten
* D00922  Ceftibuten (USAN/INN)
* D02121  Ceftibuten hydrate (JP18)
* DG03053  Cefdinir
* D00917  Cefdinir (JP18/USP/INN)  <JP/US>
* D11571  Cefdinir monohydrate  <US>
* DG00584  Cefditoren
* D07639  Cefditoren (INN)
* D01628  Cefditoren pivoxil (JP18/USAN)  <JP>
* DG00585  Cefcapene
* D07638  Cefcapene (INN)
* D01680  Cefcapene pivoxil hydrochloride hydrate (JP18)  <JP>
* DG01208  Cefteram
* D07655  Cefteram (INN)
* D01686  Cefteram pivoxil (JP18)  <JP>
* DG00586  Cefepime
* D02376  Cefepime (USAN/INN)
* D01157  Cefepime hydrochloride (USP); Cefepime dihydrochloride hydrate (JP18)  <JP/US>
* DG00587  Cefpirome
* D07649  Cefpirome (INN)
* D01401  Cefpirome sulfate (JP18/USAN)
* DG00588  Cefozopran
* D01052  Cefozopran (INN)
* D02233  Cefozopran hydrochloride (JP18)  <JP>
* DG01209  Ceftobiprole
* D08885  Ceftobiprole (USAN/INN)
* D08886  Ceftobiprole medocaril (USAN)
* D08884  Ceftaroline fosamil (USAN/INN)  <US>
* DG02976  Cefiderocol
* D11302  Cefiderocol (USAN)
* D11013  Cefiderocol sulfate tosylate (USAN); Cefiderocol tosilate sulfate hydrate (JAN)  <JP/US>
* DG01205  Cefaloglycin
* D01949  Cefaloglycin (JAN)
* D03439  Cephaloglycin (USAN)
* DG01206  Cefoselis
* D07646  Cefoselis (INN)
* D02232  Cefoselis sulfate (JAN)
* DG01207  Cefpimizole
* D03427  Cefpimizole (USAN/INN)
* D01568  Cefpimizole sodium (JAN/USAN)
* DG01210  Ceftolozane
* D10097  Ceftolozane (USAN)
* D10098  Ceftolozane sulfate (JAN/USAN)
* DG01211  Cefuzonam
* D03432  Cefuzonam (INN)
* D01687  Cefuzonam sodium (JAN)
* DG01433  Cefquinome
* D07652  Cefquinome (INN)
* D03429  Cefquinome sulfate (USAN)
* DG01434  Ceftiofur
* D07657  Ceftiofur (INN)
* D01682  Ceftiofur sodium (JAN/USAN)
* D03430  Ceftiofur hydrochloride (USAN)
* D01054  Cefluprenam (JAN/INN)
* D01681  Cefovecin sodium (JAN/USAN)
* D01961  Cefmatilen hydrochloride hydrate (JAN)
* D03421  Cefaparole (USAN)
* D03422  Cefazaflur sodium (USAN)
* D03425  Cefetecol (USAN)
* D07634  Cefalonium (BAN)
* Oxacephem
* DG00569  Flomoxef
* D07963  Flomoxef (INN)
* D01473  Flomoxef sodium (JP18)  <JP>
* DG00575  Latamoxef
* D08109  Latamoxef (INN)
* D02198  Moxalactam disodium (USAN); Latamoxef sodium (JP18)  <JP>
* Carbacephem
* DG00564  Loracarbef
* D08143  Loracarbef (INN)
* D00916  Loracarbef (USP)
